Pathway figure: Proposed biosynthesis pathway for alpinetin
Paper: De novo biosynthesis of alpinetin enhanced by directed evolution of 5-O-methyltransferase. Bo Peng, et al. Microb Cell Fact. 2026;25(NA). PMC13214397, F2

Caption: The proposed biosynthesis pathway for alpinetin. XAL aromatic amino acid ammonia lyase, 4CL 4-coumarate, CoA ligase, CHS chalcone synthase, CHI chalcone isomerase, OMT O-methyltransferase
